Organism: Chloroherpeton thalassium (strain ATCC 35110 / GB-78)

Sub-pathway: O-acetyl-L-homoserine from L-homoserine
Step 1 of 1: Homoserine O-acetyltransferase, gene metXA (Ctha_1281), UniProt B3QZ51, EC 2.3.1.31
  L-homoserine + acetyl-CoA = O-acetyl-L-homoserine + CoA [RHEA:13701]
  Location: Cytoplasm
  Function: Transfers an acetyl group from acetyl-CoA to L-homoserine, forming acetyl-L-homoserine.
  Evidence for the pathway: by sequence model

Pathway: L-methionine biosynthesis via de novo pathway (amino-acid biosynthesis) in Chloroherpeton thalassium (strain ATCC 35110 / GB-78).
